A KEGG ortholog group

[Reactions catalysed]
* dTDP-L-rhamnose + N-Acetyl-alpha-D-glucosaminyl-diphospho-trans,octacis-decaprenol <=> dTDP + alpha-L-Rhamnopyranosyl-(1->3)-N-acetyl-alpha-D-glucosaminyl-diphospho-trans,octacis-decaprenol (R10175)
* dTDP-L-rhamnose + GlcNAc-pyrophosphoryldecaprenol <=> dTDP + Rhamnosyl-N-acetyl-glucosaminyl-decaprenyl diphosphate (R12077)

[Pathways]
* Arabinogalactan biosynthesis - Mycobacterium (map00572)
* Metabolic pathways (map01100)

[Modules]
* Galactofuranan biosynthesis, decaprenyl phosphate + UDP-GlcNAc (+ dTDP-Rha/UDP-Galf) => GL-5 (M00888)

[Functional classification]
* KEGG Orthology (KO) > Brite Hierarchies > Protein families: metabolism > Glycosyltransferases
* Enzymes > 2. Transferases > 2.4  Glycosyltransferases > 2.4.1  Hexosyltransferases > 2.4.1.289  this ortholog
* Glycosyltransferases > Polysaccharide > Bacterial polysaccharide (excluding LPS)
* Glycosyltransferase reactions [br08203.html] > Other reactions

Name of this ortholog: N-acetylglucosaminyl-diphospho-decaprenol L-rhamnosyltransferase
KEGG ortholog K16870
Symbol: wbbL
EC: 2.4.1.289

[Genes in model organisms]
* Mycobacterium tuberculosis H37Rv: wbbL1

[Cross-references]
* COG: COG1216
* CAZy: GT2

[References]
* Grzegorzewicz AE et al. Development of a microtitre plate-based assay for lipid-linked glycosyltransferase products using the mycobacterial cell wall rhamnosyltransferase WbbL. Microbiology 154:3724-30 (2008) doi:10.1099/mic.0.2008/023366-0
* Mills JA et al. Inactivation of the mycobacterial rhamnosyltransferase, which is needed for the formation of the arabinogalactan-peptidoglycan linker, leads to irreversible loss of viability. J Biol Chem 279:43540-6 (2004) doi:10.1074/jbc.M407782200
